Relations of Homo sapiens GFAP in PhosphoSitePlus, through Pathway Commons

GFAP has its phosphorylation controlled by AURKB [PMID 8647894, 9099667, 11918673, 12177195, 12686604, 19170683 and 4 more]; PRKACA [PMID 8647894, 9099667, 11918673, 12177195, 12686604, 19170683 and 4 more]; ROCK1 [PMID 8647894, 9099667, 11918673, 12177195, 12686604, 19170683 and 4 more].